Various cell signaling cascades involved in breast cancer
Molecular Insights on Signaling Cascades in Breast Cancer: A Comprehensive Review. Venketesh K. Panda, et al. Cancers (Basel). 2025 Jan;17(2). PMC11763662, F1

Various cell signaling cascades involved in breast cancer. The major signaling events, including Wnt/β-catenin, TGF-β, Notch, MAPK, Hedgehog, JAK/STAT, PI3K/Akt/mTOR, and NF-κB pathways, and their involvement in the regulation of tumor progression, survival, and metastasis. Wnt/β-catenin pathway is responsible for enhancing the stemness and promoting chemoresistance. TGF-β-mediated signaling is associated with the growth, invasion, and metastasis of breast cancer. Notch pathway as well as Hedgehog signaling induce chemoresistance and metastasis. JAK/STAT and NF-κB signaling cascades modulate breast cancer growth, invasion, metastasis, and angiogenesis. VEGFR-, HER2-, and EGFR-mediated PI3K/Akt/mTOR, MAPK, and ERK pathways have a key role in the regulation of breast tumor growth, metastasis, angiogenesis, and apoptosis

Candidate Homo sapiens genes, from OCR of the figure and alias matching: CTNNB1, SMAD2, SMAD3, APC, SMAD4, NUMB, EGFR, SMO, STAT3, GLI1, GLI3, GLI2, MTOR, EGF, AURKA
